glycogen biosynthesis I (from ADP-D-Glucose) (GLYCOGENSYNTH-PWY)

Organism: Pseudomonas aeruginosa PAO1
Source: PAMDB

Proteins
1,4-alpha-glucan-branching enzyme (glgB, PA2153); probable glycogen synthase (PA2165)

Metabolites
Hydrogen ion; ADP; ATP; diphosphate; ADP-α-D-glucose; β-D-glucose 6-phosphate; α-D-glucose 6-phosphate; α-D-glucopyranose 1-phosphate